An enzyme

## Reaction
ATP + H2O + Fe3+-hydroxamate complex-[hydroxamate-binding protein][side 1] = ADP + phosphate + Fe3+-hydroxamate complex[side 2] + [hydroxamate-binding protein][side 1]

## Substrates
ATP; H2O; Fe3+-hydroxamate complex-[hydroxamate-binding protein][side 1]

## Products
ADP; phosphate; Fe3+-hydroxamate complex[side 2]; [hydroxamate-binding protein][side 1]

Name of this enzyme: ABC-type ferric hydroxamate transporter
EC 7.2.2.16
Class: Translocases > Catalysing the translocation of inorganic cations > Linked to the hydrolysis of a nucleoside triphosphate
Systematic name: ATP phosphohydrolase [ABC-type, iron(III) hydroxamate-importing]
Also called: iron(III) hydroxamate transporting ATPase; iron(III) hydroxamate ABC transporter; fhuCDB (gene names)

## Comment
An ATP-binding cassette (ABC) type transporter, characterized by the presence of two similar ATP-binding domains/proteins and two integral membrane domains/proteins. A bacterial enzyme that interacts with an extracytoplasmic substrate binding protein and mediates the import of Fe3+-complexed hydroxamate siderophores such as coprogen, ferrichrome and the ferric hydroxamate antibiotic, albomycin.

## Orthologs
ferric hydroxamate/heme transport system ATP-binding protein (fhuA, ftsA, K25290)
ferric hydroxamate transport system ATP-binding protein (fhuC, K10829): E. coli fhuC

## History
EC 7.2.2.16 created 2000 as EC 3.6.3.34, part transferred 2018 to EC 7.2.2.16

## References
Koster W. Iron(III) hydroxamate transport across the cytoplasmic membrane of Escherichia coli. Biol Met 4:23-32 (1991) PMID:1830209
Speziali CD et al. Requirement of Staphylococcus aureus ATP-binding cassette-ATPase FhuC for iron-restricted growth and evidence that it functions with more than one iron transporter. J Bacteriol 188:2048-55 (2006) PMID:16513734
